Pathway figure: Circular RNAs regulate cancer-related signaling pathways and serve as potential diagnostic biomarkers for human cancers
Paper: Circular RNAs regulate cancer-related signaling pathways and serve as potential diagnostic biomarkers for human cancers. Pranavi Garlapati, et al. Cancer Cell Int. 2021;21:317. PMC8220689, F6
Possible Homo sapiens genes, matched automatically to the figure's text: TRA, MIR640, MIR600

Caption: CircRNAs in HIF pathway. HIF-1 activation is associated with increased tumor growth. There are 11 circRNAs (circRNF20/miR-487a, circSLC25A16/miR-488-3p, Circ-Erbin/miR-125a-5p, Circ-Erbin/miR-138-5p, circDENND2A/miR-625-5p, hsa-circ-0046600/miR-640, circRNA_100859/miR-217, circDENND4C, circ-0000977/miR-153, circ-PIP5K1A/miR-600, circ-HIPK3/miR-338-3p) that are significantly upregulated and 2 circRNAs (circFAM120A and circ-CDR1as/miR-135b-5p) that are downregulated. Most of these circRNAs regulate this pathway through miRNA sponging
